Activation and regulation of the alternative complement pathway
Atypical hemolytic uremic syndrome. Vahid Afshar-Kharghan. Hematology Am Soc Hematol Educ Program. 2016 Dec 2;2016(1):217-225. PMC6142509, F1

Activation and regulation of the alternative complement pathway. A small amount of plasma C3 is continuously converted to C3b that is highly active and binds to cell surface via forming thiol bonds. Under normal conditions, C3b is rapidly degraded in plasma by FI and FH (FI cofactor), or on the cell surface by FI and glycosoaminoglycan-bound FH, membrane protein CD46 (or MCP), or CD35. Degradation of C3b to an inactive product (iC3b) on the cell membrane by membrane-bound FH, MCP, or CD35 requires FI, and is known as cofactor activity. IC3b cannot participate in any further complement activation. If not inactivated, C3b is able to bind to an activation product of FB (Bb) produced by FD-mediated cleavage of FB, and generate C3bBb (C3 convertase). C3 convertase is the engine of the complement pathways and deposit additional C3b molecules on membrane, which in turn amplify complement activation. C3 convertase is an important target for complement regulatory proteins. FH prevents the formation of C3 convertase and dissociate C3 convertase by competing with FBb for binding to C3b. This negative regulatory activity of FH is known as decay accelerating activity. If C3bBb remains intact, the complex is stabilized by FP (properdin) and binds to additional C3b to generate C3bBbC3b, which is also known as C5 convertase. C5 convertase activates C5 to generate C5b, which in turn binds to C6, C7, and C8, forming the C5b-8 complex that stably inserts into the lipid bilayer of the cell. Next, the C5b-8 complex binds and polymerizes multiple molecules of C9 (C5b-9n), forming cytolytic MAC of complement on the cell surface. CFB, factor B; CFD, factor D; CFH, factor H; CFI, factor I; GAG, glycosoaminoglycans; MAC, membrane attack complex; P, properdin. Reprinted from The University of Texas MD Anderson Cancer Center with permission.

Automatic matches of the figure's words to Homo sapiens gene names (unchecked): CFB, C3, CFD, CFH, CFI
